Reaction catalysed:
- (2R)-2,3-dihydroxy-3-methylbutanoate + NADP(+) = (2S)-2-acetolactate + NADPH + H(+)
- (2R,3R)-2,3-dihydroxy-3-methylpentanoate + NADP(+) = (S)-2-ethyl-2-hydroxy-3-oxobutanoate + NADPH + H(+)
Rhea reactions: (2R,3R)-2,3-dihydroxy-3-methylpentanoate + NADP(+) = (S)-2-ethyl-2-hydroxy-3-oxobutanoate + NADPH + H(+) (RHEA:13493); (2R)-2,3-dihydroxy-3-methylbutanoate + NADP(+) = (2S)-2-acetolactate + NADPH + H(+) (RHEA:22068)
Cofactors recorded on its proteins: Mg(2+) (640)
Pathways recorded on its proteins:
- Amino-acid biosynthesis; L-isoleucine biosynthesis; L-isoleucine from 2-oxobutanoate (642)
- Amino-acid biosynthesis; L-valine biosynthesis; L-valine from pyruvate (642)

- Methanococcus maripaludis (strain C5 / ATCC BAA-1333): ilvC (A4FYE4)
- Methanococcus maripaludis (strain C6 / ATCC BAA-1332): ilvC (A9A7D0)
- Methanococcus maripaludis (strain C7 / ATCC BAA-1331): ilvC (A6VJW0)
- Methanococcus maripaludis (strain DSM 14266 / JCM 13030 / NBRC 101832 / S2 / LL): ilvC (Q6LZH4)
- Methanococcus vannielii (strain ATCC 35089 / DSM 1224 / JCM 13029 / OCM 148 / SB): ilvC (A6USF9)
- Methanocorpusculum labreanum (strain ATCC 43576 / DSM 4855 / Z): ilvC (A2SR20)
- Methanoculleus marisnigri (strain ATCC 35101 / DSM 1498 / JR1): ilvC (A3CXJ5)
- Methanopyrus kandleri (strain AV19 / DSM 6324 / JCM 9639 / NBRC 100938): ilvC (Q8TX44)
- Methanoregula boonei (strain DSM 21154 / JCM 14090 / 6A8): ilvC (A7I5I8)
- Methanosarcina acetivorans (strain ATCC 35395 / DSM 2834 / JCM 12185 / C2A): ilvC (Q8TJJ4)
- Methanosarcina barkeri (strain Fusaro / DSM 804): ilvC (Q46FY8)
- Methanosarcina mazei (strain ATCC BAA-159 / DSM 3647 / Goe1 / Go1 / JCM 11833 / OCM 88) (Methanosarcina frisia): ilvC (Q8PZ26)
- Methanosphaera stadtmanae (strain ATCC 43021 / DSM 3091 / JCM 11832 / MCB-3): ilvC (Q2NI95)
- Methanosphaerula palustris (strain ATCC BAA-1556 / DSM 19958 / E1-9c): ilvC (B8GIC5)
- Methanospirillum hungatei JF-1 (strain ATCC 27890 / DSM 864 / NBRC 100397 / JF-1): ilvC (Q2FM37)
- Methanothermobacter thermautotrophicus (strain ATCC 29096 / DSM 1053 / JCM 10044 / NBRC 100330 / Delta H) (Methanobacterium thermoautotrophicum): ilvC (O27491)
- Methanothrix thermoacetophila (strain DSM 6194 / JCM 14653 / NBRC 101360 / PT) (Methanosaeta thermophila): ilvC (A0B5E0)
- Methylibium petroleiphilum (strain ATCC BAA-1232 / LMG 22953 / PM1): ilvC (A2SHM0)
- Methylobacillus flagellatus (strain ATCC 51484 / DSM 6875 / VKM B-1610 / KT): ilvC (Q1GZE9)
- Methylobacterium nodulans (strain LMG 21967 / CNCM I-2342 / ORS 2060): ilvC (B8IGT3)
- Methylobacterium radiotolerans (strain ATCC 27329 / DSM 1819 / JCM 2831 / NBRC 15690 / NCIMB 10815 / 0-1): ilvC (B1LXF3)
- Methylobacterium sp. (strain 4-46): ilvC (B0U8N5)
- Methylocella silvestris (strain DSM 15510 / CIP 108128 / LMG 27833 / NCIMB 13906 / BL2): ilvC (B8EKP4)
- Methylococcus capsulatus (strain ATCC 33009 / NCIMB 11132 / Bath): ilvC (Q605K9)
- Methylorubrum extorquens (strain CM4 / NCIMB 13688) (Methylobacterium extorquens): ilvC (B7KYZ3)
- Methylorubrum extorquens (strain PA1) (Methylobacterium extorquens): ilvC (A9VZF3)
- Methylorubrum populi (strain ATCC BAA-705 / NCIMB 13946 / BJ001) (Methylobacterium populi): ilvC (B1ZI53)
- Microcystis aeruginosa (strain NIES-843 / IAM M-2473): ilvC (B0JRP2)
- Moorella thermoacetica (strain ATCC 39073 / JCM 9320): ilvC (Q2RIS6)
- Mycobacterium avium: ilvC (Q59500)
- Mycobacterium avium (strain 104): ilvC (A0QJC6)
- Mycobacterium bovis (strain ATCC BAA-935 / AF2122/97): ilvC (P65150)
- Mycobacterium bovis (strain BCG / Pasteur 1173P2): ilvC (A1KMZ6)
- Mycobacterium leprae (strain TN): ilvC (O33114)
- Mycobacterium sp. (strain JLS): ilvC (A3PXP9)
- Mycobacterium sp. (strain KMS): ilvC (A1UE95)
- Mycobacterium sp. (strain MCS): ilvC (Q1BAR7)
- Mycobacterium tuberculosis (strain ATCC 25177 / H37Ra): ilvC (A5U713)
- Mycobacterium tuberculosis (strain ATCC 25618 / H37Rv): ilvC (P9WKJ7)
- Mycobacterium tuberculosis (strain CDC 1551 / Oshkosh): ilvC (P9WKJ6)
- Mycobacterium ulcerans (strain Agy99): ilvC (A0PPY3)
- Mycolicibacterium gilvum (strain PYR-GCK) (Mycobacterium gilvum (strain PYR-GCK)): ilvC (A4TE07)
- Mycolicibacterium paratuberculosis (strain ATCC BAA-968 / K-10) (Mycobacterium paratuberculosis): ilvC (Q73VH7)
- Mycolicibacterium smegmatis (strain ATCC 700084 / mc(2)155) (Mycobacterium smegmatis): ilvC (A0QUX8)
- Mycolicibacterium vanbaalenii (strain DSM 7251 / JCM 13017 / BCRC 16820 / KCTC 9966 / NRRL B-24157 / PYR-1) (Mycobacterium vanbaalenii): ilvC (A1T6Y9)
- Natronomonas pharaonis (strain ATCC 35678 / DSM 2160 / CIP 103997 / JCM 8858 / NBRC 14720 / NCIMB 2260 / Gabara) (Halobacterium pharaonis): ilvC (Q3IRQ2)
- Neisseria gonorrhoeae (strain ATCC 700825 / FA 1090): ilvC (Q5F7E5)
- Neisseria meningitidis serogroup A / serotype 4A (strain DSM 15465 / Z2491): ilvC (Q9JTI3)
- Neisseria meningitidis serogroup B (strain ATCC BAA-335 / MC58): ilvC (Q9JYI2)
- Neisseria meningitidis serogroup C (strain 053442): ilvC (A9M177)
- Neisseria meningitidis serogroup C / serotype 2a (strain ATCC 700532 / DSM 15464 / FAM18): ilvC (A1KUZ8)
- Neurospora crassa (strain ATCC 24698 / 74-OR23-1A / CBS 708.71 / DSM 1257 / FGSC 987): ilv-2 (P38674)
- Nitratidesulfovibrio vulgaris (strain ATCC 29579 / DSM 644 / CCUG 34227 / NCIMB 8303 / VKM B-1760 / Hildenborough) (Desulfovibrio vulgaris): ilvC (Q72CA6)
- Nitratidesulfovibrio vulgaris (strain DP4) (Desulfovibrio vulgaris): ilvC (A1VE41)
- Nitratidesulfovibrio vulgaris (strain DSM 19637 / Miyazaki F) (Desulfovibrio vulgaris): ilvC (B8DNQ9)
- Nitratiruptor sp. (strain SB155-2): ilvC (A6Q461)
- Nitrobacter hamburgensis (strain DSM 10229 / NCIMB 13809 / X14): ilvC (Q1QJU8)
- Nitrobacter winogradskyi (strain ATCC 25391 / DSM 10237 / CIP 104748 / NCIMB 11846 / Nb-255): ilvC (Q3SQ46)
- Nitrosococcus oceani (strain ATCC 19707 / BCRC 17464 / JCM 30415 / NCIMB 11848 / C-107): ilvC (Q3J875)
- Nitrosomonas europaea (strain ATCC 19718 / CIP 103999 / KCTC 2705 / NBRC 14298): ilvC (Q82UZ3)
- Nitrosomonas eutropha (strain DSM 101675 / C91 / Nm57): ilvC (Q0AGM0)
- Nitrosopumilus maritimus (strain SCM1): ilvC (A9A2E4)
- Nitrosospira multiformis (strain ATCC 25196 / NCIMB 11849 / C 71): ilvC (Q2YBU1)
- Nocardia farcinica (strain IFM 10152): ilvC (Q5YRW2)
- Nostoc punctiforme (strain ATCC 29133 / PCC 73102): ilvC (B2J2U6)
- Nostoc sp. (strain PCC 7120 / SAG 25.82 / UTEX 2576): ilvC (Q8YUM5)
- Novosphingobium aromaticivorans (strain ATCC 700278 / DSM 12444 / CCUG 56034 / CIP 105152 / NBRC 16084 / F199): ilvC (Q2G623)
- Oceanobacillus iheyensis (strain DSM 14371 / CIP 107618 / JCM 11309 / KCTC 3954 / HTE831): ilvC (Q8EN66)
- Oleidesulfovibrio alaskensis (strain ATCC BAA-1058 / DSM 17464 / G20) (Desulfovibrio alaskensis): ilvC (Q30ZD3)
- Oryza sativa subsp. japonica (Rice): Os05g0573700 (Q65XK0)
- Paraburkholderia phymatum (strain DSM 17167 / CIP 108236 / LMG 21445 / STM815) (Burkholderia phymatum): ilvC (B2JDN9)
- Paraburkholderia phytofirmans (strain DSM 17436 / LMG 22146 / PsJN) (Burkholderia phytofirmans): ilvC (B2T2D1)
- Paraburkholderia xenovorans (strain LB400): ilvC (Q142I6)
- Paracidovorax citrulli (strain AAC00-1) (Acidovorax citrulli): ilvC (A1TRT6)
- Paracoccus denitrificans (strain Pd 1222): ilvC (A1B2W3)
- Parafrankia sp. (strain EAN1pec): ilvC (A8L548)
- Paramagnetospirillum magneticum (strain ATCC 700264 / AMB-1) (Magnetospirillum magneticum): ilvC (Q2W1G2)
- Parasynechococcus marenigrum (strain WH8102): ilvC (Q7U5Q1)
- Parvibaculum lavamentivorans (strain DS-1 / DSM 13023 / NCIMB 13966): ilvC (A7HVZ2)
- Pasteurella multocida (strain Pm70): ilvC (Q9CLF1)
- Pectobacterium atrosepticum (strain SCRI 1043 / ATCC BAA-672) (Erwinia carotovora subsp. atroseptica): ilvC (Q6CZD1)
- Pectobacterium carotovorum subsp. carotovorum (strain PC1): ilvC (C6DHG3)
- Pelagibacter ubique (strain HTCC1062): ilvC (Q4FPQ6)
- Pelobacter propionicus (strain DSM 2379 / NBRC 103807 / OttBd1): ilvC (A1AS39)
- Pelodictyon phaeoclathratiforme (strain DSM 5477 / BU-1): ilvC (B4SDK7)
- Persephonella marina (strain DSM 14350 / EX-H1): ilvC (C0QTD8)
- Petrotoga mobilis (strain DSM 10674 / SJ95): ilvC (A9BGP6)
- Phenylobacterium zucineum (strain HLK1): ilvC (B4RG67)
- Photobacterium profundum (strain SS9): ilvC (Q6LVZ5)
- Photorhabdus laumondii subsp. laumondii (strain DSM 15139 / CIP 105565 / TT01) (Photorhabdus luminescens subsp. laumondii): ilvC (Q7MYK9)
- Picosynechococcus sp. (strain ATCC 27264 / PCC 7002 / PR-6) (Agmenellum quadruplicatum): ilvC (B1XL20)
- Pisum sativum (Garden pea) (Lathyrus oleraceus): PGAAIR (O82043)
- Polaromonas naphthalenivorans (strain CJ2): ilvC (A1VN04)
- Polaromonas sp. (strain JS666 / ATCC BAA-500): ilvC (Q12B50)
- Polynucleobacter asymbioticus (strain DSM 18221 / CIP 109841 / QLW-P1DMWA-1) (Polynucleobacter necessarius subsp. asymbioticus): ilvC (A4SXR3)
- Polynucleobacter necessarius subsp. necessarius (strain STIR1): ilvC (B1XUJ0)
- Populus euphratica (Euphrates poplar): P84534
- Prochlorococcus marinus (strain AS9601): ilvC (A2BSN6)
- Prochlorococcus marinus (strain MIT 9211): ilvC (A9BBT2)
- Prochlorococcus marinus (strain MIT 9215): ilvC (A8G6C6)
- Prochlorococcus marinus (strain MIT 9301): ilvC (A3PEE9)
- Prochlorococcus marinus (strain MIT 9303): ilvC (A2CB87)
- Prochlorococcus marinus (strain MIT 9312): ilvC (Q319H3)
- Prochlorococcus marinus (strain MIT 9313): ilvC (Q7V8M5)
- Prochlorococcus marinus (strain MIT 9515): ilvC (A2BY22)
- Prochlorococcus marinus (strain NATL1A): ilvC (A2C482)
- Prochlorococcus marinus (strain NATL2A): ilvC (Q46JF6)
- Prochlorococcus marinus (strain SARG / CCMP1375 / SS120): ilvC (Q7VAR8)
- Prochlorococcus marinus subsp. pastoris (strain CCMP1986 / NIES-2087 / MED4): ilvC (Q7V0F0)
- Prosthecochloris aestuarii (strain DSM 271 / SK 413): ilvC (B4S6N3)
- Proteus mirabilis (strain HI4320): ilvC (B4F1U6)
- Pseudarthrobacter chlorophenolicus (strain ATCC 700700 / DSM 12829 / CIP 107037 / JCM 12360 / KCTC 9906 / NCIMB 13794 / A6) (Arthrobacter chlorophenolicus): ilvC (B8HAS8)
- Pseudoalteromonas atlantica (strain T6c / ATCC BAA-1087): ilvC (Q15MY4)
- Pseudoalteromonas translucida (strain TAC 125): ilvC (Q3IE45)
- Pseudomonas aeruginosa (strain ATCC 15692 / DSM 22644 / CIP 104116 / JCM 14847 / LMG 12228 / 1C / PRS 101 / PAO1): ilvC (Q9HVA2)
- Pseudomonas aeruginosa (strain LESB58): ilvC (B7V1A6)
- Pseudomonas aeruginosa (strain UCBPP-PA14): ilvC (Q02FX9)
- Pseudomonas entomophila (strain DSM 28517 / CCUG 61470 / CECT 7985 / L48): ilvC (Q1I4R5)
- Pseudomonas fluorescens (strain ATCC BAA-477 / NRRL B-23932 / Pf-5): ilvC (Q4K608)
- Pseudomonas fluorescens (strain Pf0-1): ilvC (Q3K6T1)
- Pseudomonas fluorescens (strain SBW25): ilvC (C3K225)
- Pseudomonas paraeruginosa (strain DSM 24068 / PA7) (Pseudomonas aeruginosa (strain PA7)): ilvC (A6VCE7)
- Pseudomonas putida (strain ATCC 47054 / DSM 6125 / CFBP 8728 / NCIMB 11950 / KT2440): ilvC (Q88DZ0)
- Pseudomonas putida (strain ATCC 700007 / DSM 6899 / JCM 31910 / BCRC 17059 / LMG 24140 / F1): ilvC (A5W952)
- Pseudomonas putida (strain GB-1): ilvC (B0KHU2)
- Pseudomonas putida (strain W619): ilvC (B1J2D7)
- Pseudomonas savastanoi pv. phaseolicola (strain 1448A / Race 6) (Pseudomonas syringae pv. phaseolicola (strain 1448A / Race 6)): ilvC (Q48N66)
- Pseudomonas syringae pv. syringae (strain B728a): ilvC (Q4ZY66)
- Pseudomonas syringae pv. tomato (strain ATCC BAA-871 / DC3000): ilvC (Q888N4)
- Psychrobacter arcticus (strain DSM 17307 / VKM B-2377 / 273-4): ilvC (Q4FUB6)
- Psychrobacter cryohalolentis (strain ATCC BAA-1226 / DSM 17306 / VKM B-2378 / K5): ilvC (Q1QDE6)
- Psychrobacter sp. (strain PRwf-1): ilvC (A5WD25)
- Pyrobaculum aerophilum (strain ATCC 51768 / DSM 7523 / JCM 9630 / CIP 104966 / NBRC 100827 / IM2): ilvC (Q8ZTE1)
- Pyrobaculum arsenaticum (strain DSM 13514 / JCM 11321 / PZ6): ilvC (A4WLK6)
- Pyrobaculum calidifontis (strain DSM 21063 / JCM 11548 / VA1): ilvC (A3MX05)
- Pyrobaculum islandicum (strain DSM 4184 / JCM 9189 / GEO3): ilvC (A1RRZ8)
- Pyrobaculum neutrophilum (strain DSM 2338 / JCM 9278 / NBRC 100436 / V24Sta) (Thermoproteus neutrophilus): ilvC (B1Y9N6)
- Pyrococcus abyssi (strain GE5 / Orsay): ilvC (Q9UZ09)
- Pyrococcus furiosus (strain ATCC 43587 / DSM 3638 / JCM 8422 / Vc1): ilvC (Q8U2A3)
- Ralstonia nicotianae (strain ATCC BAA-1114 / GMI1000) (Ralstonia solanacearum): ilvC (Q8XXN8)
- Ralstonia pickettii (strain 12J): ilvC (B2U7S3)
- Renibacterium salmoninarum (strain ATCC 33209 / DSM 20767 / JCM 11484 / NBRC 15589 / NCIMB 2235): ilvC (A9WP08)
- Rhizobium etli (strain ATCC 51251 / DSM 11541 / JCM 21823 / NBRC 15573 / CFN 42): ilvC (Q2K6M2)
- Rhizobium etli (strain CIAT 652): ilvC (B3PT89)
- Rhizobium johnstonii (strain DSM 114642 / LMG 32736 / 3841) (Rhizobium leguminosarum bv. viciae): ilvC (Q1MED4)
- Rhizobium leguminosarum bv. trifolii (strain WSM2304): ilvC (B5ZVQ5)
- Rhizobium meliloti (strain 1021) (Ensifer meliloti) (Sinorhizobium meliloti): ilvC (Q52955)
- Rhizobium rhizogenes (strain K84 / ATCC BAA-868) (Agrobacterium radiobacter): ilvC (B9JGH5)
- Rhizorhabdus wittichii (strain DSM 6014 / CCUG 31198 / JCM 15750 / NBRC 105917 / EY 4224 / RW1) (Sphingomonas wittichii): ilvC (A5V3W3)
- Rhodococcus erythropolis (strain PR4 / NBRC 100887): ilvC (C0ZXM2)
- Rhodococcus jostii (strain RHA1): ilvC (Q0S2H3)
- Rhodococcus opacus (strain B4): ilvC (C1B2M1)
- Rhodopirellula baltica (strain DSM 10527 / NCIMB 13988 / SH1): ilvC (Q7UKY0)
- Rhodopseudomonas palustris (strain ATCC BAA-98 / CGA009): ilvC (Q6N869)
- Rhodopseudomonas palustris (strain BisA53): ilvC (Q07PJ7)
- Rhodopseudomonas palustris (strain BisB18): ilvC (Q211Z6)
- Rhodopseudomonas palustris (strain BisB5): ilvC (Q139A2)
- Rhodopseudomonas palustris (strain HaA2): ilvC (Q2IUS3)
- Rhodopseudomonas palustris (strain TIE-1): ilvC (B3QCW2)
- Rhodospirillum centenum (strain ATCC 51521 / SW): ilvC (B6ITR6)
- Rhodospirillum rubrum (strain ATCC 11170 / ATH 1.1.1 / DSM 467 / LMG 4362 / NCIMB 8255 / S1): ilvC (Q2RX71)
- Rippkaea orientalis (strain PCC 8801 / RF-1) (Cyanothece sp. (strain PCC 8801)): ilvC (B7K0S6)
- Roseiflexus castenholzii (strain DSM 13941 / HLO8): ilvC (A7NJH8)
- Roseobacter denitrificans (strain ATCC 33942 / OCh 114) (Erythrobacter sp. (strain OCh 114)) (Roseobacter denitrificans): ilvC (Q168N1)
- Rubrobacter xylanophilus (strain DSM 9941 / JCM 11954 / NBRC 16129 / PRD-1): ilvC (Q1ARE4)
- Ruegeria pomeroyi (strain ATCC 700808 / DSM 15171 / DSS-3) (Silicibacter pomeroyi): ilvC (Q5LTP7)
- Ruegeria sp. (strain TM1040) (Silicibacter sp.): ilvC (Q1GE81)
- Ruminiclostridium cellulolyticum (strain ATCC 35319 / DSM 5812 / JCM 6584 / H10) (Clostridium cellulolyticum): ilvC (B8I1T8)
- Ruthia magnifica subsp. Calyptogena magnifica: ilvC (A1AW99)
- Saccharolobus islandicus (strain L.S.2.15 / Lassen #1) (Sulfolobus islandicus): ilvC (C3MQK4)
- Saccharolobus islandicus (strain M.14.25 / Kamchatka #1) (Sulfolobus islandicus): ilvC (C3MW82)
- Saccharolobus islandicus (strain M.16.27) (Sulfolobus islandicus): ilvC (C3N6C4)
- Saccharolobus islandicus (strain M.16.4 / Kamchatka #3) (Sulfolobus islandicus): ilvC (C4KHT9)
- Saccharolobus islandicus (strain Y.G.57.14 / Yellowstone #1) (Sulfolobus islandicus): ilvC (C3NET2)
- Saccharolobus islandicus (strain Y.N.15.51 / Yellowstone #2) (Sulfolobus islandicus): ilvC (C3NGW2)
- Saccharolobus solfataricus (strain ATCC 35092 / DSM 1617 / JCM 11322 / P2) (Sulfolobus solfataricus): ilvC2 (Q97YJ9), ilvC3 (Q97X13), ilvC (Q9UWX9)
- Saccharomyces cerevisiae (strain ATCC 204508 / S288c) (Baker's yeast): ILV5 (P06168)
- Saccharophagus degradans (strain 2-40 / ATCC 43961 / DSM 17024): ilvC (Q21HN0)
- Saccharopolyspora erythraea (strain ATCC 11635 / DSM 40517 / JCM 4748 / NBRC 13426 / NCIMB 8594 / NRRL 2338): ilvC (A4FMQ5)
- Salinibacter ruber (strain DSM 13855 / M31): ilvC (Q2S0M9)
- Salinispora arenicola (strain CNS-205): ilvC (A8M5F9)
- Salinispora tropica (strain ATCC BAA-916 / DSM 44818 / JCM 13857 / NBRC 105044 / CNB-440): ilvC (A4X4A5)
- Salmonella agona (strain SL483): ilvC (B5EZ33)
- Salmonella arizonae (strain ATCC BAA-731 / CDC346-86 / RSK2980): ilvC (A9MJN4)
- Salmonella choleraesuis (strain SC-B67): ilvC (Q57HU2)
- Salmonella dublin (strain CT_02021853): ilvC (B5FN70)
- Salmonella enteritidis PT4 (strain P125109): ilvC (B5QVG7)
- Salmonella gallinarum (strain 287/91 / NCTC 13346): ilvC (B5RFS8)
- Salmonella heidelberg (strain SL476): ilvC (B4TB09)
- Salmonella newport (strain SL254): ilvC (B4SZ22)
- Salmonella paratyphi A (strain AKU_12601): ilvC (B5BIS2)
- Salmonella paratyphi A (strain ATCC 9150 / SARB42): ilvC (Q5PJZ5)
- Salmonella paratyphi B (strain ATCC BAA-1250 / SPB7): ilvC (A9MXE7)
- Salmonella paratyphi C (strain RKS4594): ilvC (C0Q2V3)
- Salmonella schwarzengrund (strain CVM19633): ilvC (B4TNS6)
- Salmonella typhi: ilvC (Q8Z381)
- Salmonella typhimurium (strain LT2 / SGSC1412 / ATCC 700720): ilvC (P05989)
- Schizosaccharomyces pombe (strain 972 / ATCC 24843) (Fission yeast): ilv5 (P78827)
- Serratia proteamaculans (strain 568): ilvC (A8GL54)
- Shewanella amazonensis (strain ATCC BAA-1098 / SB2B): ilvC (A1SAS8)
- Shewanella oneidensis (strain ATCC 700550 / JCM 31522 / CIP 106686 / LMG 19005 / NCIMB 14063 / MR-1): ilvC (Q8E9D5)
- Shigella boydii serotype 18 (strain CDC 3083-94 / BS512): ilvC (B2TU17)
- Shigella boydii serotype 4 (strain Sb227): ilvC (Q31UL0)
- Shigella dysenteriae serotype 1 (strain Sd197): ilvC (Q329V3)
- Shigella flexneri: ilvC (Q7UB34)
- Shigella sonnei (strain Ss046): ilvC (Q3YVJ0)
- Shouchella clausii (strain KSM-K16) (Alkalihalobacillus clausii): ilvC (Q5WEN2)
- Sinorhizobium fredii (strain NBRC 101917 / NGR234): ilvC (C3ME70)
- Sinorhizobium medicae (strain WSM419) (Ensifer medicae): ilvC (A6UAW6)
- Slackia exigua (strain ATCC 700122 / DSM 15923 / CIP 105133 / JCM 11022 / KCTC 5966 / S-7): ilvC (D0WGK0)
- Sodalis glossinidius (strain morsitans): ilvC (Q2NQA9)
- Solibacter usitatus (strain Ellin6076): ilvC (Q02CM4)
- Solidesulfovibrio magneticus (strain ATCC 700980 / DSM 13731 / RS-1) (Desulfovibrio magneticus): ilvC (C4XSF4)
- Sorangium cellulosum (strain So ce56) (Polyangium cellulosum (strain So ce56)): ilvC (A9GW78)
- Sphingopyxis alaskensis (strain DSM 13593 / LMG 18877 / RB2256) (Sphingomonas alaskensis): ilvC (Q1GT37)
- Spinacia oleracea (Spinach): AHRI (Q01292)
- Staphylococcus aureus (strain COL): ilvC (Q5HEE5)
- Staphylococcus aureus (strain JH1): ilvC (A6U3E1)
- Staphylococcus aureus (strain JH9): ilvC (A5IUK2)
- Staphylococcus aureus (strain MRSA252): ilvC (Q6GF17)
- Staphylococcus aureus (strain MSSA476): ilvC (Q6G7Q2)
- Staphylococcus aureus (strain MW2): ilvC (P65153)
- Staphylococcus aureus (strain Mu3 / ATCC 700698): ilvC (A7X4M9)
- Staphylococcus aureus (strain Mu50 / ATCC 700699): ilvC (P65151)
- Staphylococcus aureus (strain N315): ilvC (P65152)
- Staphylococcus aureus (strain NCTC 8325 / PS 47): ilvC (Q2FWK4)
- Staphylococcus aureus (strain Newman): ilvC (A6QIQ2)
- Staphylococcus aureus (strain USA300 / TCH1516): ilvC (A8Z4V9)
- Staphylococcus aureus (strain USA300): ilvC (Q2FF68)
- Staphylococcus aureus (strain bovine RF122 / ET3-1): ilvC (Q2YUF3)
- Staphylococcus carnosus (strain TM300): ilvC (B9DMJ5)
- Staphylococcus epidermidis (strain ATCC 12228 / FDA PCI 1200): ilvC (Q8CRQ6)
- Staphylococcus epidermidis (strain ATCC 35984 / DSM 28319 / BCRC 17069 / CCUG 31568 / BM 3577 / RP62A): ilvC (Q5HMG0)
- Staphylococcus haemolyticus (strain JCSC1435): ilvC (Q4L7T9)
- Staphylococcus saprophyticus subsp. saprophyticus (strain ATCC 15305 / DSM 20229 / NCIMB 8711 / NCTC 7292 / S-41): ilvC (Q49Z11)
- Streptococcus gordonii (strain Challis / ATCC 35105 / BCRC 15272 / CH1 / DL1 / V288): ilvC (A8AVN4)
- Streptococcus mutans serotype c (strain ATCC 700610 / UA159): ilvC (Q8DW43)
- Streptococcus pneumoniae (strain 70585): ilvC (C1C5I0)
- Streptococcus pneumoniae (strain ATCC 700669 / Spain 23F-1): ilvC (B8ZLL0)
- Streptococcus pneumoniae (strain ATCC BAA-255 / R6): ilvC (Q8DR03)
- Streptococcus pneumoniae (strain CGSP14): ilvC (B2ILY8)
- Streptococcus pneumoniae (strain Hungary19A-6): ilvC (B1I9N6)
- Streptococcus pneumoniae (strain JJA): ilvC (C1CCK9)
- Streptococcus pneumoniae (strain P1031): ilvC (C1CIU7)
- Streptococcus pneumoniae (strain Taiwan19F-14): ilvC (C1CPV5)
- Streptococcus pneumoniae serotype 19F (strain G54): ilvC (B5E1Q6)
- Streptococcus pneumoniae serotype 2 (strain D39 / NCTC 7466): ilvC (Q04M32)
- Streptococcus pneumoniae serotype 4 (strain ATCC BAA-334 / TIGR4): ilvC (Q97SD7)
- Streptococcus sanguinis (strain SK36): ilvC (A3CQ86)
- Streptococcus suis (strain 05ZYH33): ilvC (A4VXL3)
- Streptococcus suis (strain 98HAH33): ilvC (A4W3V8)
- Streptococcus thermophilus: ilvC (Q9F0I7)
- Streptococcus thermophilus (strain ATCC BAA-250 / LMG 18311): ilvC (Q5M2F2)
- Streptococcus thermophilus (strain ATCC BAA-491 / LMD-9): ilvC (Q03IJ9)
- Streptococcus thermophilus (strain CNRZ 1066): ilvC (Q5LXV0)
- Streptomyces avermitilis (strain ATCC 31267 / DSM 46492 / JCM 5070 / NBRC 14893 / NCIMB 12804 / NRRL 8165 / MA-4680): ilvC (Q59818)
- Streptomyces coelicolor (strain ATCC BAA-471 / A3(2) / M145): ilvC1 (Q9Z565), ilvC2 (Q9FBT8)
- Streptomyces griseus subsp. griseus (strain JCM 4626 / CBS 651.72 / NBRC 13350 / KCC S-0626 / ISP 5235): ilvC (B1VZ72)
- Stutzerimonas stutzeri (strain A1501) (Pseudomonas stutzeri): ilvC (A4VPI6)
- Sulfolobus acidocaldarius (strain ATCC 33909 / DSM 639 / JCM 8929 / NBRC 15157 / NCIMB 11770): ilvC (Q4J8K9)
- Sulfurihydrogenibium sp. (strain YO3AOP1): ilvC (B2V7F0)
- Sulfurimonas denitrificans (strain ATCC 33889 / DSM 1251) (Thiomicrospira denitrificans (strain ATCC 33889 / DSM 1251)): ilvC (Q30T61)
- Sulfurisphaera tokodaii (strain DSM 16993 / JCM 10545 / NBRC 100140 / 7) (Sulfolobus tokodaii): ilvC (Q971A9)
- Synechococcus elongatus (strain ATCC 33912 / PCC 7942 / FACHB-805) (Anacystis nidulans R2): ilvC (Q31MY7)
- Synechococcus sp. (strain ATCC 27144 / PCC 6301 / SAUG 1402/1) (Anacystis nidulans): ilvC (Q5N667)
- Synechococcus sp. (strain CC9311): ilvC (Q0IC80)
- Synechococcus sp. (strain CC9605): ilvC (Q3ALC5)
- Synechococcus sp. (strain CC9902): ilvC (Q3AVC2)
- Synechococcus sp. (strain JA-2-3B'a(2-13)) (Cyanobacteria bacterium Yellowstone B-Prime): ilvC (Q2JKN5)
- Synechococcus sp. (strain JA-3-3Ab) (Cyanobacteria bacterium Yellowstone A-Prime): ilvC (Q2JXL2)
- Synechococcus sp. (strain RCC307): ilvC (A5GRI8)
- Synechococcus sp. (strain WH7803): ilvC (A5GMM6)
- Synechocystis sp. (strain ATCC 27184 / PCC 6803 / Kazusa): ilvC (P29107)
- Teredinibacter turnerae (strain ATCC 39867 / T7901): ilvC (C5BQZ6)
- Thermoanaerobacter pseudethanolicus (strain ATCC 33223 / 39E) (Clostridium thermohydrosulfuricum): ilvC (B0KAH3)
- Thermoanaerobacter sp. (strain X514): ilvC (B0K0Y0)
- Thermobifida fusca (strain YX): ilvC (Q47SB6)
- Thermodesulfovibrio yellowstonii (strain ATCC 51303 / DSM 11347 / YP87): ilvC (B5YJT0)
- Thermomicrobium roseum (strain ATCC 27502 / DSM 5159 / P-2): ilvC (B9KYS1)
- Thermosynechococcus vestitus (strain NIES-2133 / IAM M-273 / BP-1): ilvC (Q8DGR0)
- Thermotoga maritima (strain ATCC 43589 / DSM 3109 / JCM 10099 / NBRC 100826 / MSB8): ilvC (Q9WZ20)
- Thermotoga neapolitana (strain ATCC 49049 / DSM 4359 / NBRC 107923 / NS-E): ilvC (B9KB98)
- Thermotoga petrophila (strain ATCC BAA-488 / DSM 13995 / JCM 10881 / RKU-1): ilvC (A5IJM5)
- Thermotoga sp. (strain RQ2): ilvC (B1L8U5)
- Thermus thermophilus (strain ATCC 27634 / DSM 579 / HB8): ilvC (Q5SJ03)
- Thermus thermophilus (strain ATCC BAA-163 / DSM 7039 / HB27): ilvC (Q72JC8)
- Thioalkalivibrio sulfidiphilus (strain HL-EbGR7): ilvC (B8GUB6)
- Thiobacillus denitrificans (strain ATCC 25259 / T1): ilvC (Q3SHE4)
- Tolumonas auensis (strain DSM 9187 / NBRC 110442 / TA 4): ilvC (C4L8N9)
- Tremblaya princeps: ilvC (Q8KTR6)
- Trichlorobacter lovleyi (strain ATCC BAA-1151 / DSM 17278 / SZ) (Geobacter lovleyi): ilvC (B3E5X4)
- Trichodesmium erythraeum (strain IMS101): ilvC (Q10WP7)
- Trichormus variabilis (strain ATCC 29413 / PCC 7937) (Anabaena variabilis): ilvC (Q3MGX7)
- Tropheryma whipplei (strain TW08/27) (Whipple's bacillus): ilvC (Q83HI9)
- Tropheryma whipplei (strain Twist) (Whipple's bacillus): ilvC (Q83GP6)
- Variovorax paradoxus (strain S110): ilvC (C5CYN9)
- Vesicomyosocius okutanii subsp. Calyptogena okutanii (strain HA): ilvC (A5CWZ1)
- Vibrio atlanticus (strain LGP32) (Vibrio splendidus (strain Mel32)): ilvC (B7VGL9)
- Vibrio cholerae serotype O1 (strain ATCC 39315 / El Tor Inaba N16961): ilvC (Q9KVI4)
- Vibrio cholerae serotype O1 (strain ATCC 39541 / Classical Ogawa 395 / O395): ilvC (A5F449)
- Vibrio cholerae serotype O1 (strain M66-2): ilvC (C3LQ01)
- Vibrio parahaemolyticus serotype O3:K6 (strain RIMD 2210633): ilvC (Q87TN4)
- Vibrio vulnificus (strain CMCP6): ilvC (Q8DDC8)
- Vibrio vulnificus (strain YJ016): ilvC (Q7MQH3)
- Wolinella succinogenes (strain ATCC 29543 / DSM 1740 / CCUG 13145 / JCM 31913 / LMG 7466 / NCTC 11488 / FDC 602W) (Vibrio succinogenes): ilvC (Q7M851)
- Xanthobacter versatilis: ilvC (A7IFE5)
- Xanthomonas campestris pv. campestris (strain 8004): ilvC (Q4UYF7)
- Xanthomonas campestris pv. campestris (strain ATCC 33913 / DSM 3586 / NCPPB 528 / LMG 568 / P 25): ilvC (Q8P5L5)
- Xanthomonas campestris pv. campestris (strain B100): ilvC (B0RP32)
- Xanthomonas citri pv. citri (strain 306): ilvC (Q8PH09)
- Xanthomonas euvesicatoria pv. vesicatoria (strain 85-10) (Xanthomonas campestris pv. vesicatoria): ilvC (Q3BPK3)
- Xanthomonas oryzae pv. oryzae (strain KACC10331 / KXO85): ilvC (Q5H4C1)
- Xanthomonas oryzae pv. oryzae (strain MAFF 311018): ilvC (Q2P757)
- Xanthomonas oryzae pv. oryzae (strain PXO99A): ilvC (B2SNG5)
- Xylella fastidiosa (strain 9a5c): ilvC (Q9PCF9)
- Xylella fastidiosa (strain Temecula1 / ATCC 700964): ilvC (Q87CM2)
- Yersinia enterocolitica serotype O:8 / biotype 1B (strain NCTC 13174 / 8081): ilvC (A1JI57)
- Yersinia pestis: ilvC (Q8ZAC2)
- Yersinia pestis (strain Pestoides F): ilvC (A4TRD9)
- Yersinia pestis bv. Antiqua (strain Angola): ilvC (A9R8G1)
- Yersinia pestis bv. Antiqua (strain Antiqua): ilvC (Q1CBS1)
- Yersinia pestis bv. Antiqua (strain Nepal516): ilvC (Q1CNM0)
- Yersinia pseudotuberculosis serotype I (strain IP32953): ilvC (Q66G37)
- Yersinia pseudotuberculosis serotype IB (strain PB1/+): ilvC (B2JZH8)
- Yersinia pseudotuberculosis serotype O:1b (strain IP 31758): ilvC (A7FD32)
- Yersinia pseudotuberculosis serotype O:3 (strain YPIII): ilvC (B1JQ26)
- Zymomonas mobilis subsp. mobilis (strain ATCC 31821 / ZM4 / CP4): ilvC (Q9X5F8)

This is EC 1.1.1.86, ketol-acid reductoisomerase (NADP(+)).
Other names: acetohydroxy acid isomeroreductase; alpha-keto-beta-hydroxylacyl reductoisomerase; dihydroxyisovalerate dehydrogenase (isomerizing)
Class: Oxidoreductases (EC 1.-.-.-) > Acting on the CH-OH group of donors (EC 1.1.-.-) > With NAD(+) or NADP(+) as acceptor (EC 1.1.1.-)
Comments:
- The enzyme, found in many bacteria and archaea, is specific for NADPH (cf. EC 1.1.1.382 and EC 1.1.1.383).
- Formerly EC 1.1.1.89. (part 2 of 2)
